MNXR154434: 1-acylglycerol-3-phosphate O-acyltransferase

Reaction: 500 1-Acyl-sn-glycerol 3-phosphate (MNXM1091645) + 500 Average acyl ACP molecule (MNXM1092498) = 500 Phosphatidic acid (MNXM1094071) + 57 acyl carrier protein
Not balanced or not checked.
Compounds:
- 1-Acyl-sn-glycerol 3-phosphate (MNXM1091645; biggM:1ag3p)
- Average acyl ACP molecule (MNXM1092498; biggM:acACP_MRSA)
- Phosphatidic acid (MNXM1094071; biggM:ptdoh_MRSA)
- acyl carrier protein (named as in the source reaction)

The same reaction in each source database:
- BiGG AGPAT (1-acylglycerol-3-phosphate O-acyltransferase): 0.114 Acyl carrier protein + Phosphatidic acid = 1-Acyl-sn-glycerol 3-phosphate + Average acyl ACP molecule
